Krt8: innate immunity interactions
Curated in InnateDB. Organism: Mus musculus.

- Eed physically associates with Krt8 (physical association). coimmunoprecipitation, stem cell, embryo, PMID 24457600